Lgals9 (MGI:MGI:109496)
GO-CAM causal activity model. Organism: Mus musculus.

Annotated activities:
- Lgals9 has galactoside binding [sequence alignment: PMID 7890611]
- Lgals9 acts causally upstream of or within heterophilic cell-cell adhesion [sequence alignment: PMID 7890611]